Pathway figure: Molecular Mechanisms of Functional Adrenocortical Adenoma and Carcinoma: Genetic Characterization and Intracellular Signaling Pathway
Paper: Molecular Mechanisms of Functional Adrenocortical Adenoma and Carcinoma: Genetic Characterization and Intracellular Signaling Pathway. Hiroki Shimada, et al. Biomedicines. 2021 Aug;9(8):892. PMC8389593, F2
Text mining of the figure suggests these Homo sapiens genes: KCNJ5, ATP1A1, CYP11B2, CACNA1D, CACNA1H

Caption: Gene mutations of membrane protein in APA. Depolarization of the plasma membrane is the common consequence in this mechanism. (A) Normal adrenal membrane proteins. (B) Gene mutation in adrenal membrane proteins. KCNJ5 mutation causes inflow of sodium ion; ATP1A1 mutation causes hydrogen and sodium ion leak; ATP2B3 mutation causes impaired calcium ion release; CLCN2 mutation causes impaired chloride ion release; and calcium ion influx is due to mutations in CACNA1D and CACNA1H.
